Target: ABCF1
Organism: Homo sapiens
Identifier: Q8NE71
Protein name: ATP-binding cassette sub-family F member 1

Regulation collected from pathway and interaction resources:
ATM (Serine-protein kinase ATM) acts on ABCF1 [SPIKE; PMID 17525332]
CSNK2A1 (Casein kinase II subunit alpha) acts on ABCF1 [HPRD, PhosphoSite, SIGNOR, iPTMnet, phosphoELM; PMID 17894550]
AR (Androgen receptor) regulates transcription of ABCF1 [HTRIdb; PMID 20610535]
ESR1 (Estrogen receptor) regulates transcription of ABCF1 [HTRIdb; PMID 18414489]
FOXP3 (Forkhead box protein P3) regulates transcription of ABCF1 [HTRIdb; PMID 20554955]
Phosphorylation at Ser109 by CSNK2A1 [HPRD, PhosphoSite, SIGNOR, phosphoELM; PMID 17894550]
Phosphorylation at Ser140 by CSNK2A1 [HPRD, PhosphoSite, SIGNOR, phosphoELM; PMID 17894550]
Binding partners, no direction known: APP [HINT, InnateDB; PMID 21244100, 21832049]; EIF6 [HPRD, SPIKE; PMID 16169070]

Intercellular roles and location: intracellular